CYP3A5 inhibitor
KEGG drug group DG01915

## Class
- Metabolizing enzyme inhibitor

## Members
- D09012  Telaprevir (JAN/USAN/INN)
- D04641  Istradefylline (JAN/USAN/INN)  <JP/US>
- D08837  Aclidinium bromide (JAN/USAN/INN)  <JP/US>
